clorophene
Gallus gallus, Comparative Toxicogenomics Database, MeSH C004660

Interactions in context:
- clorophene inhibits the reaction [[6-fluorotestosterone co-treated with Norgestrel] binds to and results in increased activity of AR protein] (PMID 33049310)
- clorophene binds to and results in increased activity of ESR1 protein (PMID 33049310)
